OptFlux repository model AraGEM: Glutathione metabolism
Organism: Arabidopsis thaliana
16 reactions and 33 genes.

- Isocitrate + NADP+ <-> 2-Oxoglutarate_m + CO2_m + NADPH + H+_m in the mitochondrion. isocitrate dehydrogenase [NADP+], putative mitochondrial (EC 1.1.1.42), encoded by ICDH or cICDH or AT5G14590.
- beta-D-Glucose 6-phosphate + NADP+ -> D-Glucono-1,5-lactone 6-phosphate + NADPH + H+_c in the cytosol. glucose-6-phosphate 1-dehydrogenase, putative / G6PD, putative (EC 1.1.1.49), encoded by G6PD4 or G6PD3 or G6PD5 or G6PD2 or G6PD1 or G6PD6.
- NADP+ + 2 Glutathione <-> Oxidized glutathione + NADPH + H+_c in the cytosol. glutathione reductase, putative (EC 1.8.1.7), encoded by GR.
- beta-D-Glucose 6-phosphate + NADP+ -> D-Glucono-1,5-lactone 6-phosphate + NADPH + H+_p in the plastid. glucose-6-phosphate 1-dehydrogenase, putative / G6PD, putative (EC 1.1.1.49), encoded by G6PD4 or G6PD3 or G6PD5 or G6PD2 or G6PD1 or G6PD6.
- S-Adenosylmethioninamine + Cadaverine -> 5'-Methylthioadenosine + Aminopropylcadaverine in the cytosol. SPDS1 (SPERMIDINE SYNTHASE 1) (EC 2.5.1.16), encoded by SPDS1 or SPDS2.
- Ribonucleoside diphosphate + Tryparedoxin -> 2'-Deoxyribonucleoside diphosphate + Tryparedoxin disulfide + H2O_c in the cytosol. R1/RNR1 (RIBONUCLEOTIDE REDUCTASE 1); ribonucleoside-diphosphate reductase (EC 1.17.4.1), encoded by RNR1 or TSO2.
- ATP_c + 5-Oxoproline + 2 H2O_c -> ADP_c + Orthophosphate_c + L-Glutamate_c in the cytosol. 5-oxoprolinase -related protein (EC 3.5.2.9), encoded by OXP1.
- ATP_c + L-Glutamate_c + L-Cysteine -> ADP_c + Orthophosphate_c + gamma-L-Glutamyl-L-cysteine in the cytosol. glutamate-cysteine ligase / gamma-glutamylcysteine synthetase (GSH1) (EC 6.3.2.2), no gene assigned.
- ATP_c + gamma-L-Glutamyl-L-cysteine + Glycine_c -> ADP_c + Orthophosphate_c + Glutathione in the cytosol. glutathione synthetase (GSH2) (EC 6.3.2.3), encoded by GSH2.
- Glutathione + H2O_c -> Cys-Gly + L-Glutamate_c in the cytosol. gamma-glutamyltranspeptidase family protein (EC 2.3.2.2), encoded by GGT1.
- Cys-Gly + H2O_c -> L-Cysteine + Glycine_c in the cytosol. peptidase M1 family protein (EC 3.4.11.1, 3.4.11.23, 3.4.13.3), encoded by LAP1 or AT4G30910 or LAP2.
- Glutathione + L-Amino acid -> Cys-Gly + (5-L-Glutamyl)-L-amino acid in the cytosol. gamma-glutamyltranspeptidase family protein (EC 2.3.2.2), encoded by GGT1.
- RX + Glutathione -> HX + R-S-Glutathione in the cytosol. glutathione S-transferase, putative (EC 2.5.1.18, 5.2.1.-), encoded by GSTF7 or GSTF5 or GSTF4 or AT1G65820 or GSTF3 or GSTU6 or GSTU4 or GSTU2 or GSTU1 or GSTF9 or GSTF8 or GSTF11 or GSTU27.
- R-S-Glutathione + H2O_c -> R-S-Alanylglycine + L-Glutamate_c in the cytosol. gamma-glutamyltranspeptidase family protein (EC 2.3.2.2), encoded by GGT1.
- R-S-Alanylglycine -> R-S-Alanine + Glycine_c in the cytosol. peptidase M1 family protein (EC 3.4.11.1, 3.4.11.23, 3.4.13.3), encoded by LAP1 or AT4G30910 or LAP2.
- Ribonucleoside diphosphate + Trypanothione -> 2'-Deoxyribonucleoside diphosphate + Trypanothione disulfide + H2O_c in the cytosol. R1/RNR1 (RIBONUCLEOTIDE REDUCTASE 1); ribonucleoside-diphosphate reductase (EC 1.17.4.1), encoded by RNR1 or TSO2.